EC 5.1.99.1: methylmalonyl-CoA epimerase (BRENDA)
Reaction: (R)-methylmalonyl-CoA = (S)-methylmalonyl-CoA
Class: Isomerases > Racemases and epimerases > Acting on other compounds
Synonyms: Methylmalonyl-CoA racemase, Racemase, methylmalonyl coenzyme A, Methylmalonyl coenzyme A racemase, DL-Methylmalonyl-CoA racemase, DL-Methylmalonyl-coenzyme A racemase, MCE, MMCE, MCE-1, methylmalonyl-CoA epimerase, methylmalonyl-CoA 2-epimerase, MCEE, methylmalonyl-CoA 2-racemase, TTE0360, methylmalonyl-coenzyme A epimerase, Msed_0639, mm-CoA epimerase
BRENDA pathways: CO2 fixation in Crenarchaeota; ethylmalonyl-CoA pathway; methylaspartate cycle; propionate fermentation
KEGG pathways: Glyoxylate and dicarboxylate metabolism; Microbial metabolism in diverse environments; Propanoate metabolism; Valine, leucine and isoleucine degradation
MetaCyc pathways: (S)-lactate fermentation to propanoate, acetate and hydrogen; 3-hydroxypropanoate cycle; 3-hydroxypropanoate/4-hydroxybutanate cycle; anaerobic energy metabolism (invertebrates, mitochondrial); crotonyl-CoA/ethylmalonyl-CoA/hydroxybutyryl-CoA cycle (engineered); ethylmalonyl-CoA pathway; methylaspartate cycle; propanoyl CoA degradation I; pyruvate fermentation to propanoate I

Stabler, S.P.; Marcell, P.D.; Allen, R.H. Isolation and characterization of DL-methylmalonyl-coenzyme A racemase from rat liver (1985), Arch. Biochem. Biophys., 241, 252-264.
Organisms: Rattus norvegicus
Natural substrates and products: enzyme is involved in the flow of DL-methylmalonyl-CoA to L-methylmalonyl-CoA
Substrates and products: (R)-2-Methyl-3-oxopropanoyl-CoA -> (S)-2-Methyl-3-oxopropanoyl-CoA; DL-methylmalonyl-CoA -> ?
Metals and ions: Co2+ (most potent activator, Km: 0.0002 mM, binds 2 mol Co2+ per mol of racemase)
Inhibitors (-): acetyl-CoA; butyryl-CoA; Cd2+; CoA; Cu2+; EDTA (reactivation by Co2+); glutaryl-CoA; heptanoyl-CoA; malonyl-CoA; octanoyl-CoA; propionyl-CoA; succinyl-CoA; Zn2+
KM: 0.1 mM for DL-methylmalonyl-CoA
kcat: 4170 s-1 for DL-methylmalonyl-CoA
Specific activity: 8400 µmol/min/mg
Source tissue: liver
Subunits: dimer (2 * 16000, subunits not connected by disulfide bonds, SDS-PAGE in presence and absence of 2-mercaptoethanol)
Molecular weight: 16000 Da (2 * 16000, subunits not connected by disulfide bonds, SDS-PAGE in presence and absence of 2-mercaptoethanol); 32000 Da (gel filtration)
pH optimum: 7
pH range: 5.5-8.5 (50% of maximal activity at pH 5.5 and 8.5)
Storage: -20°C, stable for at least 3 months
Application: analysis (a simple direct assay for DL-methylmalonyl-coenzyme A racemase which is based on the fact that the proton on C-2 of methylmalonyl-CoA is replaced by a proton in the medium during racemization)

Fuller, J.Q.; Leadlay, P.F. Proton transfer in methylmalonyl-CoA epimerase from Propionibacterium shermanii (1983), Biochem. J., 213, 643-650.
Organisms: Homo sapiens, Propionibacterium freudenreichii subsp. shermanii
Reaction and mechanism: (R)-methylmalonyl-CoA = (S)-methylmalonyl-CoA (with (2R)-methylmalonyl-CoA as substrate: two enzyme bases act respectively as proton donor and acceptor, the release of product is slow, and the reprotonation step on the enzyme is reversible, without leading to isotopic exchange with the solvent) [Propionibacterium freudenreichii subsp. shermanii]
Substrates and products: (R)-2-Methyl-3-oxopropanoyl-CoA -> (S)-2-Methyl-3-oxopropanoyl-CoA [Homo sapiens, Propionibacterium freudenreichii subsp. shermanii]
Source tissue: leukocyte [Homo sapiens]

Leadlay, P.F.; Fuller, J.Q. Proton transfer in methylmalonyl-CoA epimerase from Propionibacterium shermanii (1983), Biochem. J., 213, 635-642.
Organisms: Propionibacterium freudenreichii subsp. shermanii
Reaction and mechanism: (R)-methylmalonyl-CoA = (S)-methylmalonyl-CoA (two enzyme bases are involved in catalysis. One base removes the proton from the substrate, the second provides the new proton. There is no fast isotopic exchange between enzyme-bound intermediates and solvent protons)
Substrates and products: (R)-2-Methyl-3-oxopropanoyl-CoA -> (S)-2-Methyl-3-oxopropanoyl-CoA

Leadlay, P.F. Purification and characterization of methylmalonyl-CoA epimerase from Propionibacterium shermanii (1981), Biochem. J., 197, 413-419.
Organisms: Propionibacterium freudenreichii subsp. shermanii
Substrates and products: (R)-2-Methyl-3-oxopropanoyl-CoA -> (S)-2-Methyl-3-oxopropanoyl-CoA
Metals and ions: Co2+ (increases activity); Mn2+ (increases activity to a smaller extent than Co2+); enzyme does not require tightly bound metal ions for activity, they are not released even after extensive dialysis at pH 2.4; Ni2+ (increases activity to a smaller extent than Co2+); Zn2+ (increases activity to a smaller extent than Co2+)
Subunits: dimer (2 * 17000, SDS-PAGE in presence of 2-mercaptoethanol)
Molecular weight: 17000 Da (2 * 17000, SDS-PAGE in presence of 2-mercaptoethanol); 33000-35000 Da (gel filtration, sedimentation equilibrium studies)
Storage: -20°C, pH 8.5, indefinitely stable

Allen, S.H.G.; Kellermeyer, R.W.; Wood, H.G. Methylmalonyl-CoA racemase from Propionibacterium shermanii (1969), Methods Enzymol., 13, 194-198.
Organisms: Propionibacterium freudenreichii subsp. shermanii
Substrates and products: (R)-2-Methyl-3-oxopropanoyl-CoA -> (S)-2-Methyl-3-oxopropanoyl-CoA
Molecular weight: 29000 Da (low speed sedimentation without reaching equilibrium)
Thermal stability: 100 °C (33% loss of activity after 1 min, 50% loss of activity after 5 min)

Mazumder, R. Methylmalonyl-CoA racemase from sheep liver (1969), Methods Enzymol., 13, 190-194.
Organisms: Ovis aries
Reaction and mechanism: (R)-methylmalonyl-CoA = (S)-methylmalonyl-CoA (mechanism involving loss of the alpha-hydrogen atom with subsequent incorporation of a proton from the medium)
Substrates and products: (R)-2-Methyl-3-oxopropanoyl-CoA -> (S)-2-Methyl-3-oxopropanoyl-CoA (r)
Specific activity: 0.35 µmol/min/mg
Source tissue: liver
Stability: loss of activity after repeated freezing and thawing
Storage: -15°C, fairly stable

Overath, P.; Kellerman, G.M.; Lynen, F.; Fritz, H.P.; Keller, H.J. Zum Mechanismus der Umlagerung von Methylmalonyl-CoA in Succinyl-CoA. II. Versuche zur Wirkungsweise von Methylmalonyl-CoA Isomerase und Methylmalonyl-CoA-Racemase (1962), Biochem. Z., 335, 500-518.
Organisms: Propionibacterium freudenreichii subsp. shermanii
Reaction and mechanism: (R)-methylmalonyl-CoA = (S)-methylmalonyl-CoA (enzyme acts to labilize the proton on the tertiary carbon atom of methylmalonyl-CoA, and thus causes a rapid exchange of this proton with those of water)
Substrates and products: (R)-2-Methyl-3-oxopropanoyl-CoA -> (S)-2-Methyl-3-oxopropanoyl-CoA

Mazumder, R.; Sasakawa, T.; Kaziro, Y.; Ochoa, S. Metabolism of propionic acid in animal tissues (1962), J. Biol. Chem., 237, 3065-3068.
Organisms: Ovis aries
Substrates and products: (R)-2-Methyl-3-oxopropanoyl-CoA -> (S)-2-Methyl-3-oxopropanoyl-CoA
Specific activity: 0.35 µmol/min/mg
Source tissue: liver

Stabler, S.P.; Allen, R.H. DL-Methylmalonyl-CoA racemase from rat liver (1988), Methods Enzymol., 166, 400-406.
Organisms: Rattus norvegicus
Substrates and products: (R)-2-Methyl-3-oxopropanoyl-CoA -> (S)-2-Methyl-3-oxopropanoyl-CoA; DL-methylmalonyl-CoA -> ?
Metals and ions: Co2+ (increases activity); Co3+ (lower level of activation than Co2+ at higher concentrations); Fe2+ (lower level of activation than Co2+ at higher concentrations); Mn2+ (lower level of activation than Co2+ at higher concentrations)
Inhibitors (-): Cd2+; Cu2+; EDTA (reactivation by Co2+); Zn2+
KM: 0.1 mM for DL-methylmalonyl-CoA
kcat: 4170 s-1 for DL-methylmalonyl-CoA
Specific activity: 8400 µmol/min/mg
Source tissue: liver
Subunits: dimer (2 * 16000, subunits not connected by disulfide bonds, SDS-PAGE in presence and absence of 2-mercaptoethanol)
Molecular weight: 16000 Da (2 * 16000, subunits not connected by disulfide bonds, SDS-PAGE in presence and absence of 2-mercaptoethanol); 32000 Da (gel filtration)
pH optimum: 7
pH range: 5-9 (50% of maximal activity at pH 5.5 and 8.5)

McCarthy, A.A.; Baker, H.M.; Shewry, S.C.; Kagawa, T.F.; Saafi, E.; Patchett, M.L.; Baker, E.N. Expression, crystallization and preliminary characterization of methylmalonyl coenzyme A epimerase from Propionibacterium shermanii (2001), Acta Crystallogr. Sect. D, 57, 706-708.
Organisms: Propionibacterium freudenreichii subsp. shermanii
Crystal structure: vapour diffusion method
Cloning: expression in Escherichia coli as native enzyme and as selenomethionine derivative
Names used: MMCE

Bobik, T.A.; Rasche, M.E. Purification and partial characterization of the Pyrococcus horikoshii methylmalonyl-CoA epimerase (2004), Appl. Microbiol. Biotechnol., 63, 682-685.
Organisms: Pyrococcus horikoshii
Substrates and products: (R)-methylmalonyl-CoA -> (S)-methylmalonyl-CoA; methylmalonyl-CoA -> ?
KM: 0.079 mM for methylmalonyl-CoA
kcat: 240 s-1 for methylmalonyl-CoA
Subunits: dimer (2 * 31700)
Molecular weight: 31700 Da (2 * 31700)
Thermal stability: 100 °C (60 min, stable)
Cloning: high level expression in Escherichia coli

McCarthy, A.A.; Baker, H.M.; Shewry, S.C.; Patchett, M.L.; Baker, E.N. Crystal structure of methylmalonyl-coenzyme A epimerase from P. shermanii: a novel enzymatic function on an ancient metal binding scaffold (2001), Structure, 9, 637-646.
Organisms: Propionibacterium freudenreichii subsp. shermanii
Natural substrates and products: essential enzyme in the breakdown of odd-numbered fatty acids and of the amino acids valine, isoleucine, and methionine
Substrates and products: (R)-methylmalonyl-CoA -> (S)-methylmalonyl-CoA
Metals and ions: His12, Gln65, His91 and Glu141 provide a binding site for a divalent metal ion, as shown by binding of Co2+
Crystal structure: crystallization of native, Co2+-substituted and SeMet-substituted enzyme by hanging-drop vapour-diffusion method
Names used: MMCE

Kühnl, J.; Bobik, T.; Procter, J.B.; Burmeister, C.; Hoppner, J.; Wilde, I.; Luersen, K.; Torda, A.E.; Walter, R.D.; Liebau, E. Functional analysis of the methylmalonyl-CoA epimerase from Caenorhabditis elegans (2005), FEBS J., 272, 1465-1477.
Organisms: Caenorhabditis elegans
Localisation: mitochondrion
Source tissue: body wall muscle; hypodermis; pharynx
Cloning: expression in Escherichia coli
Purification: recombinant MCE-1
Names used: MCE-1; methylmalonyl-CoA epimerase

Gross, F.; Ring, M.W.; Perlova, O.; Fu, J.; Schneider, S.; Gerth, K.; Kuhlmann, S.; Stewart, A.F.; Zhang, Y.; Mueller, R. Metabolic engineering of Pseudomonas putida for methylmalonyl-CoA biosynthesis to enable complex heterologous secondary metabolite formation (2006), Chem. Biol., 13, 1253-1264.
Organisms: Sorangium cellulosum
Protein: epi (A1IVX2) (Polyangium cellulosum, myxobacterium)
Substrates and products: (R)-methylmalonyl-CoA -> (S)-methylmalonyl-CoA (mm-CoA; product: detection by GCMS)
Cloning: expression in Pseudomonas putida, KT2440
Application: synthesis (production of polyketides like myxothiazol requiring methylmalonyl-CoA as an extender unit)
Names used: methylmalonyl-CoA 2-epimerase; methylmalonyl-CoA epimerase

Bikker, H.; Bakker, H.D.; Abeling, N.G.; Poll-The, B.T.; Kleijer, W.J.; Rosenblatt, D.S.; Waterham, H.R.; Wanders, R.J.; Duran, M. A homozygous nonsense mutation in the methylmalonyl-CoA epimerase gene (MCEE) results in mild methylmalonic aciduria (2006), Hum. Mutat., 27, 640-643.
Organisms: Homo sapiens
Protein: MCEE (Q96PE7)
Substrates and products: (R)-methylmalonyl-CoA -> (S)-methylmalonyl-CoA
Application: medicine (point mutation in the methylmalonyl-CoA 2-epimerase gene (C139T) results in an early termination signal and causes methylmalonic aciduria in a patient)
Names used: MCEE; MCEE (methylmalonyl-CoA 2-epimerase gene); methylmalonyl-CoA 2-epimerase; methylmalonyl-CoA epimerase

Dobson, C.M.; Gradinger, A.; Longo, N.; Wu, X.; Leclerc, D.; Lerner-Ellis, J.; Lemieux, M.; Belair, C.; Watkins, D.; Rosenblatt, D.S.; Gravel, R.A. Homozygous nonsense mutation in the MCEE gene and siRNA suppression of methylmalonyl-CoA epimerase expression: a novel cause of mild methylmalonic aciduria (2006), Mol. Genet. Metab., 88, 327-333.
Organisms: Homo sapiens
Protein: MCEE (Q96PE7)
Substrates and products: (R)-methylmalonyl-CoA -> (S)-methylmalonyl-CoA
Application: medicine (point mutation in the methylmalonyl-CoA 2-epimerase gene (C139T) and an insertion polymorphism 41-160-161insT causes methylmalonic aciduria in patients, inhibition of the enzyme by siRNAs in HeLa cells reduces the synthesis of macromolecules)
Names used: MCE; methylmalonyl-CoA 2-epimerase; methylmalonyl-CoA 2-racemase; methylmalonyl-CoA epimerase

Chandler, R.J.; Aswani, V.; Tsai, M.S.; Falk, M.; Wehrli, N.; Stabler, S.; Allen, R.; Sedensky, M.; Kazazian, H.H.; Venditti, C.P. Propionyl-CoA and adenosylcobalamin metabolism in Caenorhabditis elegans: evidence for a role of methylmalonyl-CoA epimerase in intermediary metabolism (2006), Mol. Genet. Metab., 89, 64-73.
Organisms: Caenorhabditis elegans
Substrates and products: (R)-methylmalonyl-CoA -> (S)-methylmalonyl-CoA
Localisation: mitochondrion
Cloning: in a RNAi vector in Escherichia coli
Application: medicine (as model to study human methylmalonic aciduria, deletion of the mce gene results in a 80% decreased incorporation of propionate into macromolecules and induces an accumulation of methylmalonic acid)
Names used: MCE-1; MCEE; methylmalonyl-CoA 2-epimerase; methylmalonyl-CoA epimerase

Erb, T.J.; Retey, J.; Fuchs, G.; Alber, B.E. Ethylmalonyl-CoA mutase from Rhodobacter sphaeroides defines a new subclade of coenzyme B12-dependent acyl-CoA mutases (2008), J. Biol. Chem., 283, 32283-32293.
Organisms: Cereibacter sphaeroides
Protein: epi (Q3IZP4) (promiscuous ethylmalonyl-CoA/methylmalonyl-CoA epimerase)
Natural substrates and products: enzyme catalyzes the transformation of ethylmalonyl-CoA to methylsuccinyl-CoA in combination with ethylmalonyl-CoA mutase, in a ethylmalonyl-CoA dependent acyl-CoA pathway for acetate assimilation
Substrates and products: (2S)-ethylmalonyl-CoA -> (2R)-ethylmalonyl-CoA; (S)-methylmalonyl-CoA -> (R)-methylmalonyl-CoA
Metals and ions: Co2+ (0.4 mM, 4fold increase in activity. Presence of Co2+ restores activity after incubation with EDTA); Mn2+ (presence of Mn2+ restores activity after incubation with EDTA); no activation of enzyme with Mg2+, Ni2+
Inhibitors (-): EDTA (2 mM, complete loss of activity)
KM: 0.04 mM for (2S)-ethylmalonyl-CoA; 0.08 mM for (S)-methylmalonyl-CoA
Cloning: expression in Eschserichia coli
Purification: recombinant enzyme

Shi, L.; Gao, P.; Yan, X.; Liang, D. Crystal structure of a putative methylmalonyl-coenzyme a epimerase from Thermoanaerobacter tengcongensis at 2.0 Å resolution (2009), Proteins, 77, 994-999.
Organisms: Caldanaerobacter subterraneus subsp. tengcongensis
Protein: GloA (Q8RCQ6)
Natural substrates and products: (R)-methylmalonyl-CoA <=> (S)-methylmalonyl-CoA
Metals and ions: Co2+ (enzyme is metal-dependent enzyme, in the active site, metal binding site binds the coenzyme Co2+)
Function: physiological function (second step in the pathway responsible for the degradation of branched amino acids and odd chain fatty acids, MMCE participated in autotrophic CO2 fixation via the 3-hydroxypropionate pathway, in propionate fermentation, the regeneration of glyoxylate and in the biosynthesis of polyketide antibiotics)
Subunits: dimer (in solution)
Crystal structure: at 2.0 A resolutionm, crystals of recombinant enzyme are grown at 20°C using the hanging-drop, vapor-diffusion method, drops consisted of 2 microl of protein solution and 2 microl of mother liquor (0.1 M citric acid, pH 2.6, 1.6 M (NH4)2SO4), crystals are obtained after 7-8 days growth, native and derivative crystals are soaked in 2 M Li2SO4
Cloning: recombinant protein is expressed in BL21(DE3) Escherichia coli cells
Purification: lysate is clarified by centrifugation and purified by passage through a nickel-affinity column, and a further purification step is performed by gel filtration
Names used: methylmalonyl-CoA epimerase; MMCE; TTE0360

Boghigian, B.; Zhang, H.; Pfeifer, B. Multi-factorial engineering of heterologous polyketide production in Escherichia coli reveals complex pathway interactions (2011), Biotechnol. Bioeng., 108, 1360-1371.
Organisms: Streptomyces coelicolor, Streptomyces coelicolor A3(2)
Substrates and products: (2R)-methylmalonyl-CoA <=> (2S)-methylmalonyl-CoA [Streptomyces coelicolor, Streptomyces coelicolor A3(2)]
Cloning: expressed in Escherichia coli BL21(DE3) cells [Streptomyces coelicolor]
Names used: MCE [Streptomyces coelicolor]

Han, Y.; Hawkins, A.S.; Adams, M.W.; Kelly, R.M. Epimerase (Msed_0639) and mutase (Msed_0638 and Msed_2055) convert (S)-methylmalonyl-coenzyme A (CoA) to succinyl-CoA in the Metallosphaera sedula 3-hydroxypropionate/4-hydroxybutyrate cycle (2012), Appl. Environ. Microbiol., 78, 6194-6202.
Organisms: Metallosphaera sedula, Metallosphaera sedula DSM 5348
Protein: Msed_0639 (A4YEG2) [Metallosphaera sedula, Metallosphaera sedula DSM 5348]
Natural substrates and products: (S)-methylmalonyl-CoA -> (R)-methylmalonyl-CoA [Metallosphaera sedula, Metallosphaera sedula DSM 5348]; (S)-methylmalonyl-CoA -> (R)-methylmalonyl-CoA (the enzyme is involved in the 3-hydroxypropionate/4-hydroxybutyrate carbon fixation pathway) [Metallosphaera sedula, Metallosphaera sedula DSM 5348]
Metals and ions: Co2+ (activates) [Metallosphaera sedula]; Co2+ (the enzyme is activated by divalent cations (Ni2+, Co2+, and Mg2+)) [Metallosphaera sedula]; Mg2+ (activates) [Metallosphaera sedula]; Mg2+ (the enzyme is activated by divalent cations (Ni2+, Co2+, and Mg2+)) [Metallosphaera sedula]; Ni2+ (activates) [Metallosphaera sedula]; Ni2+ (the enzyme is activated by divalent cations (Ni2+, Co2+, and Mg2+)) [Metallosphaera sedula]
Specific activity: 218 µmol/min/mg (75°C, pH not specified in the publication) [Metallosphaera sedula]; 218 µmol/min/mg (purified recombinant enzyme, pH 7.0, 75°C) [Metallosphaera sedula]
Function: physiological function (methylmalonyl-CoA epimerase and methylmalonyl-CoA mutase are responsible for producing succinyl-CoA from (S)-methylmalonyl-CoA. Succinyl-CoA is an intermediate connecting the 3-hydroxypropionate/4-hydroxybutyrate cycle and general carbon metabolism. Methylmalonyl-CoA epimerase and methylmalonyl-CoA mutase may also be involved in degradation of propionate and branched-chain amino acids (valine, isoleucine, methionine). The enzyme has a role in CO2 fixation) [Metallosphaera sedula]; physiological function (the enzyme is involved in the 3-hydroxypropionate/4-hydroxybutyrate carbon fixation pathway) [Metallosphaera sedula]
Expression: up-regulated (expression of the gene is significantly upregulated under autotrophic compared to heterotrophic growth conditions, implying a role in CO2 fixation) [Metallosphaera sedula]; up-regulated (the enzyme expression is significantly upregulated under autotrophic compared to heterotrophic growth conditions) [Metallosphaera sedula]
Source tissue: transcriptomic analyses of Metallosphaera sedula grown under autotrophic versus heterotrophic conditions, overview. MCE expression is significantly upregulated under autotrophic compared to heterotrophic growth conditions [Metallosphaera sedula]
Subunits: homodimer (2 * 20000, SDS-PAGE) [Metallosphaera sedula]; homodimer (2 * 20000, recombinant His-tagged enzyme, SDS-PAGE) [Metallosphaera sedula]; the putative three-dimensional structure of the enzyme is modeled using hypothetical protein BH1468, PDB ID 3OA4 [Metallosphaera sedula]
Molecular weight: 20000 Da (2 * 20000, SDS-PAGE) [Metallosphaera sedula]; 20000 Da (2 * 20000, recombinant His-tagged enzyme, SDS-PAGE) [Metallosphaera sedula]; 32100 Da (gel filtration) [Metallosphaera sedula]; 32100 Da (recombinant His-tagged enzyme, gel filtration) [Metallosphaera sedula]
pH optimum: 7 (assay at) [Metallosphaera sedula]
Temperature optimum: 73 °C [Metallosphaera sedula]; 75 °C (assay at) [Metallosphaera sedula]
Cloning: expression in Escherichia coli [Metallosphaera sedula]; gene Msed_0639, DNA and amino acid sequence determination, phylogenetic tree, recombinant expression of N-terminally His-tagged enzyme in Escherichia coli strain Rosetta 2 (DE3) [Metallosphaera sedula]
Purification: recombinant N-terminally His-tagged enzyme from Escherichia coli strain Rosetta 2 (DE3) by nickel affinity chromatography [Metallosphaera sedula]
Names used: MCE [Metallosphaera sedula]; methylmalonyl-CoA epimerase [Metallosphaera sedula]; methylmalonyl-coenzyme A epimerase [Metallosphaera sedula]; Msed_0639 (locus name) [Metallosphaera sedula]

Yang, S.; Ren, J.; Shang, G. Construction of an engineered strain of Pseudomonas producing 2S-methylmalonyl-CoA (2011), Chin. J. Antibiot., 36, 191-196.
Organisms: Streptomyces coelicolor
Protein: gene epi
Natural substrates and products: (R)-methylmalonyl-CoA -> (S)-methylmalonyl-CoA
Cloning: gene epi, functional exxpression in Pseudomonas putida strain KT2440, coexpression with the methylmalonyl-CoA mutase from Escherichia coli leading to production of (2S)-methylmalonyl-CoA in the recombinant strain
Names used: mm-CoA epimerase

Hamed, R.B.; Gomez-Castellanos, J.R.; Sean Froese, D.; Krysztofinska, E.; Yue, W.W.; Schofield, C.J. Use of methylmalonyl-CoA epimerase in enhancing crotonase stereoselectivity (2016), ChemBioChem, 17, 471-473 .
Organisms: Homo sapiens
Protein: MCEE (Q96PE7)
Substrates and products: (2R)-methylmalonyl-CoA -> (2S)-methylmalonyl-CoA; (2S)-ethylmalonyl-CoA -> (2R)-ethylmalonyl-CoA
Localisation: mitochondrion
Cloning: expression in Escherichia coli
Application: synthesis (recombinant methylmalonyl-CoA epimerase enables biocatalytic epimerisation of C-2 methyl- and ethylmalonyl-CoA. When coupled with variant carboxymethylproline synthase CarB and crotonyl-CoA carboxylase reductase, the methylmalonyl-CoA epimerase forms part of a three-enzyme, one-pot procedure for the production of functionalised C-5 carboxyalkylprolines from crotonyl-CoA, carbon dioxide and L-glutamate semialdehyde/5-hydroxyproline/pyrroline-5-carboxylate)

Gonzalez-Garcia, R.; McCubbin, T.; Wille, A.; Plan, M.; Nielsen, L.; Marcellin, E. Awakening sleeping beauty Production of propionic acid in Escherichia coli through the sbm operon requires the activity of a methylmalonyl-CoA epimerase (2017), Microb. Cell Fact., 16, 121 .
Organisms: Acidipropionibacterium acidipropionici, Acidipropionibacterium acidipropionici DSM 20272
Protein: K7SKA8 [Acidipropionibacterium acidipropionici, Acidipropionibacterium acidipropionici DSM 20272]
Function: physiological function (in Escherichia coli, production of propionic acid through the sbm operon requires the activity of a methylmalonyl-CoA epimerase. Expression of MCE finally leads to production of propionic acid from glucose) [Acidipropionibacterium acidipropionici]
Names used: MCE [Acidipropionibacterium acidipropionici]